Pathway figure: Uridine and its metabolism (A)
Paper: Uridine and its role in metabolic diseases, tumors, and neurodegenerative diseases. Yueyuan Yang, et al. Front Physiol. 2024;15(NA). PMC10937367, F1
Text mining of the figure suggests these Homo sapiens genes: CD36, FAT1, ATP8A2, WDTC1, UGP2

Caption: Uridine and its metabolism (A). The mechanism of uridine synthesis and catabolism and the role of uridine in the hexosamine biosynthetic pathway and glycogen synthesis (B). Relationship between ATP consumption and uridine. UTP is produced by the phosphorylation of UDP with ATP used as phosphate donor, a decrease in ATP concentration results in decreased phosphorylation of UDP to UTP, leading to increased UDP and uridine-5′-monophosphate (UMP). These changes accelerate the degradation of uracil nucleotides (UTP→UDP→UMP→ uridine). G-6-P: glucose-6-phosphate; F-6-P: fructose-6-phosphate; GlcN:glucosamine; GlcNAc:N-acetyl glucosamine; UDP:uridine-5′-diphosphate; UTP:uridine-5′-triphosphate; PPi:inorganic pyrophosphate; ADP:cytidine -5′-diphosphate; ATP:cytidine -5′-triphosphate
